Formaldehyde degradation in Podospora anserina (strain S / ATCC MYA-4624 / DSM 980 / FGSC 10383) (Pleurage anserina)

Class: One-carbon metabolism

Sub-pathway: formate from formaldehyde (glutathione route)
Step 1 of 3: Putative glutathione-dependent formaldehyde-activating enzyme, gene Pa_3_11350, UniProt B2ACV0, EC 4.4.1.22
  S-(hydroxymethyl)glutathione = glutathione + formaldehyde [RHEA:22488]
  Cofactors: Zn(2+)
  Function: Catalyzes the condensation of formaldehyde and glutathione to S-hydroxymethylglutathione.
  Evidence for the pathway: by sequence model
